Target: SMC1B
Organism: Homo sapiens
Identifier: Q8NDV3
Protein name: Structural maintenance of chromosomes protein 1B

Regulation collected from pathway and interaction resources:
- ESPL1 (Separin) activates (majority of sources) or inhibits SMC1B [ACSN, Wang; PMID 12297314, 17604273, 19342897, 19758559, 20144767]
- E2F6 (Transcription factor E2F6) induces transcription of SMC1B [NTNU.Curated; PMID 16236716]
- Binding partners, no direction known: SMC3 [HPRD, Wang; PMID 11564881, 12759374, 15125634]

Intercellular roles and location: intracellular